Reaction: 2 1,2-Diacyl-3-beta-D-galactosyl-sn-glycerol <-> 1,2-Diacyl-sn-glycerol + Digalactosyl-diacylglycerol (SABIO-RK)